A KEGG ortholog group

[Functional classification]
  KEGG Orthology (KO) > Not Included in Pathway or Brite > Unclassified: metabolism > Enzymes with EC numbers
  Enzymes > 4. Lyases > 4.2  Carbon-oxygen lyases > 4.2.1  Hydro-lyases > 4.2.1.167  (R)-2-hydroxyglutaryl-CoA dehydratase

Name of this ortholog: (R)-2-hydroxyglutaryl-CoA dehydratase subunit beta
KEGG ortholog K20904
Symbol: hgdB
EC: 4.2.1.167

[Cross-references]
  COG: COG1775

[References]
  Hans M et al. 2-hydroxyglutaryl-CoA dehydratase from Clostridium symbiosum. Eur J Biochem 265:404-14 (1999) PMID:10491198
